T-box(Arg) regulon
Clostridium bartlettii DSM 16795, RegPrecise 3

Biological process: Amino acid metabolism
Effector: Arg-tRNA
Regulator family: RF00230
Regulog: T-box(Arg) - Clostridiaceae
Regulator type: RNA regulatory element
Size: 9 genes in 4 operons
Method: comparative genomics reconstruction; positions are relative to the first gene's start codon

Regulated operons:
Operon argG
  Element: CAAATTCATTGAAAA... at -426 (score 112.8)
  argG (CLOBAR_01699): Argininosuccinate synthase (EC 6.3.4.5)
Operon argF
  Element: TTTAAATTCATTGAT... at -292 (score 116.6)
  argF (CLOBAR_01955): Ornithine carbamoyltransferase (EC 2.1.3.3)
Operon argC-argJ-argB-argD
  Element: GATAAATTCGATGAC... at -361 (score 118.1); TAGTATAAGAAATTT... at -105 (score 28)
  argC (CLOBAR_01401): N-acetyl-gamma-glutamyl-phosphate reductase (EC 1.2.1.38)
  argJ (CLOBAR_01400): Glutamate N-acetyltransferase (EC 2.3.1.35) / N-acetylglutamate synthase (EC 2.3.1.1)
  argB (CLOBAR_01399): Acetylglutamate kinase (EC 2.7.2.8)
  argD (CLOBAR_01398): Acetylornithine aminotransferase (EC 2.6.1.11)
Operon artP-artQ-artM
  Element: GTATAATTCAATGAA... at -151 (score 106.1)
  artP (CLOBAR_01250): Arginine ABC transporter, substrate-binding protein
  artQ (CLOBAR_01249): Arginine ABC transporter, permease protein
  artM (CLOBAR_01248): Arginine ABC transporter, ATP-binding protein
